L-threonine biosynthesis in Neisseria gonorrhoeae (strain ATCC 700825 / FA 1090)

Class: Amino-acid biosynthesis

Sub-pathway: L-threonine from L-aspartate
Step 3 of 5: Homoserine dehydrogenase, gene NGO_0779, UniProt Q5F8J4, EC 1.1.1.3
  L-aspartate 4-semialdehyde + NADH + H(+) => L-homoserine + NAD(+) [RHEA:15757] PMID:34022392
  Cofactors: a metal cation
  Regulation: Neither NaCl nor KCl increase the activity (PubMed:34022392). L-threonine and L-serine do not markedly inhibit the oxidation activity (PubMed:34022392).
  Evidence for the pathway: by similarity
